Pathway figure: Inhibition of Kruppel-like factor 7 attenuates cell proliferation and inflammation of fibroblast-like synoviocytes in rheumatoid arthritis through nuclear factor KB and mitogen-activated protein kinase signaling pathway
Paper: Inhibition of Kruppel-like factor 7 attenuates cell proliferation and inflammation of fibroblast-like synoviocytes in rheumatoid arthritis through nuclear factor κB and mitogen-activated protein kinase signaling pathway. Jingjing Cao, et al. Exp Anim. 2022;71(3):356-367. PMC9388335, F7
Candidate Homo sapiens genes, from OCR of the figure and alias matching: KLF7, MMP1, IL1B

Caption: Possible mechanism diagram of KLF7 in rheumatoid arthritis. KLF7 silencing alleviated the pathogenesis of RA by inhibiting cell proliferation, pro-inflammatory cytokine release and MMP expression through the inhibition of NF-κB and JNK pathways in RA-FLSs.
